Pathway figure: JAK-STAT Pathway: A Novel Target to Tackle Viral Infections
Paper: JAK-STAT Pathway: A Novel Target to Tackle Viral Infections. Ifeanyi Jude Ezeonwumelu, et al. Viruses. 2021 Dec;13(12):2379. PMC8704679, F2
Possible Homo sapiens genes, matched automatically to the figure's text: DUSP1, C6, IRF9

Caption: Virus-induced modulation of the Janus kinase–signal transducer and transcriptional activator (JAK-STAT) signaling pathway. Viruses encode several factors that target specific steps in the JAK-STAT signaling pathway through diverse evasion mechanisms to subvert the host immune response. Viral proteins are highlighted in bold and the viruses in parentheses. EBOV, Ebola virus; DENV, dengue virus; HCV, hepatitis C virus; HIV-1, human immunodeficiency virus type 1; HPV16, human papillomavirus type 16; HSV-1, herpes simplex virus type 1; HSV-2, herpes simplex virus type 2; IAV, Influenza A virus; MV, measles virus; RoV, rotavirus; VACV, vaccinia virus; VAR, variola “smallpox” virus; VZV, varicella-zoster virus; ZIKV, Zika virus.
